MAN2A2 (Homo sapiens): relations recorded in KEGG
These relations were computed from reaction records, so a cited paper may support only one of the underlying steps.

MAN2A2 catalyses a step that follows the step catalysed by GLA.
MAN2A2 catalyses a step that precedes the step catalysed by GLA.